# BCR-ABL (Bcr-abl1 fusion protein, BCR-ABL1, UniProt A8E194)

Organism: not recorded

## Function
Bcr-abl1 fusion protein is a cytoplasm-targeted constitutively active tyrosine kinase that causes uninhibited cell proliferation. This fusion protein is the result of Abelson Murine Leukemia viral oncogene homolog 1 (ABL1) translocating within the Breakpoint Cluster Region (BCR) gene on chromosome 22 and is necessary for Chronic Myeloid Leukemia (CML) pathogenesis.

## Regulation
Imatinib inhibits (-) BCR-ABL
Dasatinib inhibits (-) BCR-ABL
Nilotinib inhibits (-) BCR-ABL
Bosutinib inhibits (-) BCR-ABL
Bafetinib inhibits (-) BCR-ABL
Ponatinib inhibits (-) BCR-ABL